MNXR201172: reaction in the MetaNetX namespace

Reaction: diphosphate + (E)-cinnamaldehyde + NADP(+) + AMP = (E)-cinnamate + H(+) + ATP + NADPH
Mass and charge balanced.
Compounds:
- diphosphate (MNXM11; chebi:33019), HO7P2, charge -3, SMILES [H]OP(=O)([O-])OP(=O)([O-])[O-]
- (E)-cinnamaldehyde (MNXM1364446; chebi:16731), C9H8O, charge 0, SMILES O=C/C=C/C1=CC=CC=C1
- NADP(+) (MNXM5; chebi:58349), C21H25N7O17P3, charge -3, SMILES NC(=O)C1=CC=C[N+]([C@@H]2O[C@H](COP(=O)([O-])OP(=O)([O-])OC[C@H]3O[C@@H](N4C=NC5=C4N=CN=C5N)[C@H](OP(=O)([O-])[O-])[C@@H]3O)[C@@H](O)[C@H]2O)=C1
- AMP (MNXM728294; chebi:456215), C10H12N5O7P, charge -2, SMILES NC1=NC=NC2=C1N=CN2[C@@H]1O[C@H](COP(=O)([O-])[O-])[C@@H](O)[C@H]1O
- (E)-cinnamate (MNXM1371727; chebi:15669), C9H7O2, charge -1, SMILES O=C([O-])/C=C/C1=CC=CC=C1
- H(+) (MNXM1; mnx:PROTON), H, charge 1, SMILES [H+]
- ATP (MNXM3; chebi:30616), C10H12N5O13P3, charge -4, SMILES NC1=NC=NC2=C1N=CN2[C@@H]1O[C@H](COP(=O)([O-])OP(=O)([O-])OP(=O)([O-])[O-])[C@@H](O)[C@H]1O
- NADPH (MNXM738702; chebi:57783), C21H26N7O17P3, charge -4, SMILES NC(=O)C1=CN([C@@H]2O[C@H](COP(=O)([O-])OP(=O)([O-])OC[C@H]3O[C@@H](N4C=NC5=C4N=CN=C5N)[C@H](OP(=O)([O-])[O-])[C@@H]3O)[C@@H](O)[C@H]2O)C=CC1

The same reaction in each source database:
- Rhea 68872: (E)-cinnamate + NADPH + ATP + H(+) = (E)-cinnamaldehyde + AMP + diphosphate + NADP(+)
